Reaction: Dodecanoate + CYP102A5 <-> Enzyme-ligand complex (SABIO-RK)

Bacillus cereus: unspecific monooxygenase (EC 1.14.14.1), CYP102A5 (Q81BF4). Source: Cloning, expression and characterization of a fast self-sufficient P450: CYP102A5 from Bacillus cereus (PMID 17945181).
  CYP102A5 + Dodecanoate => Enzyme-ligand complex